Compound: Defensin beta-4
KEGG compound C16062

[Properties]
* Sequence: Glu Leu Asp Arg Ile Cys Gly Tyr Gly Thr Ala Arg Cys Arg Lys Lys Cys Arg Ser Gln Glu Tyr Arg Ile Gly Arg Cys Pro Asn Thr Tyr Ala Cys Cys Leu Arg Lys (Disulfide bridge: 6-33; 13-27; 17-34)
* Type: Peptide
* Organism: Homo sapiens

[Classification]
* Bioactive peptides > Others > Microbicidal and cytotoxic peptide

[Cross-references]
* PubChem: 47205372
* ChEBI: 80284
* J-GLOBAL: J2.797.101F
